duroquinone
Homo sapiens, Comparative Toxicogenomics Database, MeSH C034257

Duroquinone results in increased expression of mRNA:
- HMOX1, NQO1 (PMID 35077135)

Effects on cell and tissue processes:
- duroquinone results in increased cell death, in Bronchi, Epithelial Cells, Cell Line (PMID 35077135)
- Acetylcysteine inhibits the reaction [duroquinone results in increased positive regulation of cell death], in Lung, Cell Line, Tumor (PMID 26630137)
- Dicumarol promotes the reaction [duroquinone results in increased positive regulation of cell death], in Lung, Cell Line, Tumor (PMID 26630137)
- duroquinone results in increased positive regulation of cell death, in Lung, Cell Line, Tumor (PMID 26630137)
